Organism: Homo sapiens
EC: 1.8.-.-
Location: Nucleus; Cytoplasm; Membrane; Single-pass membrane protein
General function: Involved in voltage-gated chloride channel activity
Specific function: Can insert into membranes and form chloride ion channels. May participate in cellular growth control

Associated metabolites:
Chloride ion

Gene Ontology:
Component: cell part; membrane
Function: voltage-gated chloride channel activity; chloride channel activity; anion channel activity; ion channel activity; ion transmembrane transporter activity; substrate-specific transmembrane transporter activity; transmembrane transporter activity; transporter activity
Process: transport; ion transport; anion transport; inorganic anion transport; establishment of localization; chloride transport

References:
PMID 15489334, PMID 15164053, PMID 9880541, PMID 17027078, PMID 20146363

Protein: Chloride intracellular channel protein 3 (gene CLIC3, UniProt O95833, HMDBP08192, locus 9q34.3)